BCAR1 (Homo sapiens): relations recorded in PhosphoSitePlus

BCAR1 has its phosphorylation controlled by BMX [PMID 21937722]; CKB [PMID 12601080, 15316024, 15951569, 17016520, 17389395, 17646646 and 9 more]; PTK2 [PMID 12601080, 15316024, 15817476, 17016520, 17389395, 20007894 and 23 more]; PTK6 [PMID 15817476, 15870699, 20133777, 20736484, 20802517, 22084245 and 4 more]; SRC [PMID 10446041, 10753828, 11257116, 11369622, 12590707, 12601080 and 29 more].
BCAR1 has its state changed by PTK2 [PMID 8621540, 11604500, 12585966, 12601080, 12640026, 15247284 and 30 more]; PTK6 [PMID 15817476, 15870699, 20133777, 20736484, 20802517, 22084245 and 5 more]; SRC [PMID 8621540, 10446041, 10753828, 11257116, 11369622, 11604500 and 36 more].